MNXR148536: dolichyl-beta-D-mannosyl-phosphate:protein-serine O-D-mannosyltransferase

Reaction: dolichyl phosphate + 3-O-(alpha-D-Mannosyl)-L-serinyl-[protein] = [Protein]-L-serine + dolichyl beta-D-mannosyl phosphate
Mass and charge balanced.
Compounds:
- dolichyl phosphate (MNXM1107957; chebi:16214), C25H45O4P, charge 0, SMILES CC(C)=CCC/C(C)=C/CC/C(C)=C/CC/C(C)=C\CCC(C)CCOP(=O)(O)O
- 3-O-(alpha-D-Mannosyl)-L-serinyl-[protein] (MNXM7606; keggC:C02863), C10H16N2O8*2, charge 0, SMILES [*]NC(=O)[C@H](CO[C@H]1O[C@H](CO)[C@@H](O)[C@H](O)[C@@H]1O)NC([*])=O
- [Protein]-L-serine (MNXM728740; keggC:C02189), C4H6N2O3*2, charge 0, SMILES [*]NC(=O)[C@H](CO)NC([*])=O
- dolichyl beta-D-mannosyl phosphate (MNXM733595; chebi:17624), C31H55O9P, charge 0, SMILES CC(C)=CCC/C(C)=C/CC/C(C)=C/CC/C(C)=C\CCC(C)CCOP(=O)(O)O[C@@H]1O[C@H](CO)[C@@H](O)[C@H](O)[C@@H]1O
EC numbers: 2.4.1.109 (dolichyl-phosphate-mannose--protein mannosyltransferase)

The same reaction in each source database:
- KEGG R04072 (dolichyl-beta-D-mannosyl-phosphate:protein-serine O-D-mannosyltransferase): Dolichyl phosphate D-mannose + [Protein]-L-serine <=> Dolichyl phosphate + 3-O-(alpha-D-Mannosyl)-L-serinyl-[protein]
